Curated chemical-gene interactions, Comparative Toxicogenomics Database (part 2 of 2)
Organism: Rattus norvegicus

- Nap1l4, Napepld, Nars2, Nav1, Nav2, Nav3, Nbas, Nbea, Nbeal2, Ncald, Ncam1, Ncam2, Ncan, Ncapd3, Ncapg2, Ncf4, Nck1, Nck2, Nckap1, Nckap5, Nucleolin, Ncoa1, Ncoa2, Ncoa3, Ncoa7, Ncor2, Ncr2, Ndc1, Ndfip2, Ndst1, Ndst3, Ndst4, Ndufa9, Ndufaf2, Ndufb4l3, Ndufs5-ps1, Ndufv3, Neb, Nebl, Necab1, Necab2, Nectin1, Nectin2, Nedd4, Nedd4l, Nefh, Nefm, Negr1, Nek10, Nek11, Nek6, Nek7, Nell1, Nell2, Nenf, Neo1, Net1, Neto2, Neu1, Neu2, Neu3, Neurl1, Neurl1b, Neurod4, Neurod6, Neurog2, Nf2, Nfam1, Nfasc, Nfat5, Nfatc1, Nfatc2, Nfe2l3, Nfia, Nfib, Nfil3, Nfix, Nfkb1, Nfkbiz, Nfu1, Nfx1, Nfyb, Ngdn, Ngf, Ngfr, Nhlh2, Nhlrc2, Nhsl1, Nhsl3, Niban1, Niban2, Nid2, Nifk, Nim1k, Ninj1, Ninj2, Nipal1, Nipal2, Nipal4, Nipbl, Nipsnap1, Nipsnap3a, Nkain3, Nkapl, Nkd1, Nktr, Nkx2-3, Nkx3-1, Nkx6-3, Nlgn1, Nlk, Nln, Nlrc4, Nlrc5, Nlrp12, Nlrp4, Nlrp4a, Nmd3, Nme7, Nme9, Nmi, Nmnat1, Nmnat2, Nmnat3, Nms, Nmt2, Nodal, Nol10, Nol4, Nol6, Nomo1, Nop2-ps4, Nos1, Nos1ap, Nos2, Nos3, Nostrin, Notch2, Notch3, Noto, Nova1, Nox3, Nox4, Npas1, Npas2, Npas3, Npc1, Npc1l1, Slc66a2, Npc2, Npffr1 (PMID 35440735)
- Npffr2, Nphp3, Nphp4, Nphs2, Npl, Npr2, Npr3, Npsr1, Nptx2, Nqo1, Nr1d2, Nr1h5, Nr1i2, Nr3c1, Nr3c2, Nr4a3, Nr5a1, Nr5a2, Nrap, Nrbf2l1, Nrcam, Nrep, Nrg1, Nrg2, Nrg3, Nrip1, Nrn1, Nrp1, Nrp2, Nrxn1, Nrxn2, Nrxn3, Ltap1, Nsd1, Nsd2l1, Nsd3, Nsf, Nsg2, Nsmce2, Nsmce4a, Nsrp1, Nt5c1a, Nt5dc3, Nt5e, Ntaq1, Ntf3, Ntm, Ntmt2, Ntn1, Ntn4, Ntng1, Ntng2, Ntrk2, Ntrk3, Ntsr1, Nuak1, Nuak2, Nubpl, Nudcd3, Nudt11, Nudt12, Nudt13, Nudt3, Nufip1, Numb, Nup153, Nup155, Nup160, Nup205, Nup210, Nup214, Nup93, Nxn, Nxpe1, Nxpe3, Nxpe4, Nxpe5, Nxpe5l3, Nxph1, Nxph2, Nxph3, Nyap2, Nynrin, Nyx, Oacyl, Oaf, Oas1b, Oas3, Oat, Obox2, Obscn, Ocln, Ocm, Ocrl, Odad1, Odad2, Odf2l, Ofcc1, Ogdhl, Ogfod3, Ogt, Oit3, Olfm1, Olfm2, Olfml1, Olfml2b, Olr1024, Olr1088, Olr1096, Olr1310-ps, Olr1400, Olr1433, Olr1756-ps, Olr1758-ps, Olr1760-ps, Olr1763-ps, Olr1775-ps, Olr1778-ps, Olr1809-ps, Olr1818-ps, Olr1828-ps, Olr1829-ps, Olr1847-ps, Olr385, Olr387, Olr621, Olr815-ps, Olr897-ps, Olr986-ps, Oma1, Onecut1, Onecut2, Oog3l1, Opa1, Opalin, Opcml, Ophn1, Opn4, Opn5, Oprd1, Oprl1, Oprm1, Oprpn, Optn, Or10a5, Or10ad1, Or10ag52, Or10ak7b, Or10ak7f, Or10ak7g-ps1 (PMID 35440735)
- Or10al28-ps1, Or10al37-ps1, Or10ap1-ps1, Or10av1-ps1, Or10ax1-ps1, Or10ax2-ps1, Or10ay5-ps1, Or10g1b, Or10p22, Or10x1, Or11g26b, Or11h23-ps1, Or11h4c, Or11l3, Or11n2, Or12j3, Or13a1, Or13a23, Or13a25, Or13a26c, Or13c3f, Or13c7b, Or13d1, Or13l2, Or14a261-ps1, Or14j10e-ps1, Or1e19b-ps1, Or1e22, Or1f19b-ps1, Or1f20b, Or1f37-ps1, Or1f45, Or1j13b, Or1j15, Or1j8-ps1, Or1m1, Or2ag19b, Or2d3, Or2d3c, Or2p2, Or2r11, Or2t47d, Or2t48b, Or2w2, Or2y11, Or3a1e, Or4a39-ps1, Or4a68, Or4a80, Or4c10, Or4c101-ps1, Or4c103b, Or4c29, Or4f61b, Or4f7b, Or4k44, Or4k46, Or4k52, Or4n5, Or4q3, Or4x11b-ps1, Or51b17, Or51p1, Or51r1, Or52e15, Or52e18, Or52l1, Or52n1b, Or52p1, Or52x1b-ps1, Or52z13, Or55b10, Or56b6b, Or56b6c, Or5ac19, Or5b107, Or5b21, Or5b99, Or5g24, Or5o1, Or5p78b-ps1, Or5t18, Or5t9b, Or5w12, Or5w13b, Or5w1e-ps1, Or5w8, Or6c201, Or6c202b-ps1, Or6c203, Or6c223-ps1, Or6c231-ps1, Or6c233-ps1, Or6c242-ps1, Or6c244-ps1, Or6c2b, Or6c63, Or6c68, Or6c69c-ps1, Or6c69f-ps1, Or6c75b-ps1, Or6c76b, Or6d12, Or6d12b, Or6d14, Or6d15, Or6n1, Or7a35, Or7a39, Or7g21, Or7g23e, Or7g33c, Or7g35, Or7g42-ps1, Or8b12d, Or8b54c, Or8c22-ps1, Or8g20, Or8g2c, Or8g36c, Or8g51, Or8g52, Or8g52b, Or8h10c, Or8h7, Or8i9-ps1, Or8k33, Or8s10, Or8s16, Or8s2, Or9k7, Or9m1-ps1, Orc2, Osbp2, Osbpl10, Osbpl1a, Osbpl3, Osbpl5, Osbpl6, Osbpl7, Osbpl9, Oscar, Osmr, Osr1, Osr2, Otoa, Otof, Otud6b, Otud7a, Ovch2 (PMID 35440735)
- Oxct1, Oxnad1, Oxr1, Oxsr1, P2ry10, P2ry14, P2ry6, P3h2, P4ha1, Pabir2, Pabpc2, Pabpc4, Pacrg, Pacrgl, Pacsin1, Pacsin2, Padi1, Padi3, Padi4, Pafah2, Pah, Pak3, Pak5, Palm2akap2, Pald1, Palld, Palmd, Pals1, Pals2, Pam, Pamr1, Pan3, Pank1, Pank3, Pantr1, Papln, Papolg, Pappa, Pappa2, Papss1, Papss2, Paqr5, Paqr8, Pard3b, Pard6g, Parm1, Parp4, Parp8, Parva, Parvb, Pasd1, Pate2, Pate-f, Patj, Pawr, Pax2, Pax3, Pax5, Pax6, Pax7, Pax8, Paxip1, Pbrm1, Pbx1, Pbx3, Pbx4, Pc, Pcbp3, Pcca, Pccb, Pcdh1, Pcdh11x, Pcdh15, Pcdh7, Pcdh9, Pcdha4, Pcdhb1, Pced1b, Pced1bl1, Pcgf5, Pcgf6, Pck1, Pck2, Pclo, Pcm1, Pcna-ps3, Pcnt, Pcnx1, Pcnx2, Pcp4, Pcp4l1, Pcsk2, Pcsk5, Pcsk6, Pcsk9, Pctp, Pcyt1a, Pdc, Pdcd11, Pdcd1lg2, Pdcd4, Pdcd5l1, Pdcl2, Pdcl3, Pde10a, Pde11a, Pde1a, Pde1c, Pde2a, Pde3a, Pde3b, Pde4a, Pde4b, Pde4d, Pde4dip, Pde5a, Pde6a, Pde6c, Pde7b, Pde8a, Pde8b, Pde9a, Pdgfb, Pdgfc, Pdgfd, Pdgfrb, Pdia5, Pdia6, Pdk3, Pdk4, Pdlim1, Pdlim3, Pdlim4, Pdlim5, Pds5b, Pdss2, Pdxdc1, Pdxk, Pdzd2, Pdzd4-ps3, Pdzd8, Pdzph1, Pdzrn3, Pdzrn4, Pebp1-ps1, Pebp4, Pef1, Peli1, Peli2, Pepd (PMID 35440735)
- Pex14, Pex26, Pex7, Pfkfb3, Pfkfb4, Pgam1-ps12, Pgap1, Pgbd5, Pgf, Pglyrp3, Pgm1, Pgm2, Pgm5, Pgs1, Phactr1, Phactr2, Phactr3, Phactr4, Phax, Phb1l1, Phc1, Phc2, Phf12, Phf2, Phf20, Phf20l1, Phf21b, Phf24, Phf3, Phf8, Phgdh, Phip, Phka1, Phka2, Phkb, Phldb2, Phlpp1, Phlpp2, Phox2b, Phyh, Pianp, Pibf1, Pid1, Piezo1, Pigk, Pigl, Pign, Pigt, Pik3ap1, Pik3c2g, Pik3cb, Pik3cg, Pik3r1, Pik3r3, Pik3r4, Pik3r6, Pikfyve, Pim1, Pim3, Pip4k2a, Pip5k1b, Pitpna, Pitpnb, Pitpnc1, Pitpnm2, Pitpnm3, Piwil2, Pja2, Pkd1l1, Pkd1l2, Pkd2, Pkd2l1, Pkd2l2, Pkhd1, Pkhd1l1, Pkia, Pkib, Pkig, Pknox1, Pknox2, Pkp4, Pla2g12b, Pla2g2e, Pla2g4a, Pla2g4c, Pla2g5, Pla2r1, Plaat1, Plau, Plaur, Plb1, Plcb1, Plcb4, Plce1, Plcg2, Plch1, Plch2, Plcl1, Plcl2, Plcxd2, Plcz1, Pld1, Pld5, Plec, Plek, Plekha1, Plekha3, Plekha5, Plekha7, Plekha8, Plekhg1, Plekhg5, Plekhg7, Plekhh2, Plekhm2, Plekhm3, Plekho2, Plk5, Plpp1, Plpp2, Plpp4, Plpp7, Plppr1, Plppr4, Plppr5, Pls1, Pls3, Plscr4, Pltp, Plxdc1, Plxdc2, Plxna1, Plxna2, Plxna4, Plxnc1, Pmfbp1, Pmp22, Pms1, Pmvk, Pnkd, Pnliprp1, Pnliprp2, Pnma5, Pnoc, Pnp, Pnpla1, Pnpla5, Pnpla6, Pnpla8, Pnrc1 (PMID 35440735)
- Poc1a, Poc1b, Podnl1, Pofut1, Pola1, Polk, Polm, Polr2k, Polr2l-ps1, Polr2m, Polr2m-ps4, Polr3b, Polr3d-ps1, Pon3, Popdc1, Popdc2, Popdc3, Postn, Pot1, Pot1b, Potec, Potefam1l1, Poteg, Potem, Poteml1, Pou2f1, Pou2f2, Pou2f3, Pou6f1, Pou6f2, Pp2d1, Ppa2, Ppara, Ppard, Ppargc1b, Ppcdc, Ppef1, Ppef2, Ppfia2, Ppfia3, Ppfia4, Ppfibp1, Ppfibp2, Ppil1, Ppil4, Ppil6, Ppip5k1, Ppl, Ppm1b, Ppm1e, Ppm1f, Ppm1h, Ppm1l, Ppp1r12b, Ppp1r13b, Ppp1r14c, Ppp1r15b, Ppp1r16b, Ppp1r1c, Ppp1r2, Ppp1r3f, Ppp1r42, Ppp1r7, Ppp2cb, Ppp2r2b, Ppp2r3a, Ppp2r5c, Ppp2r5e, Ppp3r1, Ppp4r2, Ppp4r4, Ppp6r2, Ppp6r3, Ppt1, Prag1, Pramef27, Prcp, Prdm1, Prdm11, Prdm14, Prdm15, Prdm16, Prdm2, Prdm5, Prdm6, Prep, Prex1, Prex2, Prf1, Prickle1, Prickle2, Prim2, Prima1, Primpol, Prkacb, Prkag2, Prkar1b, Prkar2a, Prkca, Prkcb, Prkce, Prkch, Prkci, Prkcq, Prkd1, Prkdc, Prkg1, Prkg2, Prkn, Prkra, Prkx, Prl3a1, Prl3d1, Prl3d4, Prl5a2, Prl7d1, Prl8a5, Prl8a9, Prlhr, Prlr, Prmt2, Prmt3, Prmt6, Prmt8, Prmt9, Prnp, Proc, Procr, Prodh1, Prokr2, Prom1, Prorp, Proser1, Prox1, Prox2, Prp15, Prpf18, Prpf38b, Prpf40a, Prpf4b, Prph2, Prpmp5, Prpsap1, Prr14l, Prr16, Prr20e, Prr4, Prr5, Prr5l, Prrc2b (PMID 35440735)
- Prrt4, Prrx1, Prrx2, Prss22, Prss27, Prss30, Prss34, Prss36, Prss38, Prss42, Prss54, Prtfdc1, Prtg, Prune2, Prxl2c, Psap, Psd2, Psd3, Psd4, Psen2, Psg16, Psgb1, Psma6, Psmd11, Psmd5, Psmd9, Psme1-ps1, Psmg1, Pspc1, Pstpip1, Pstpip2, Ptafr, Ptbp2, Ptbp3, Ptcd2, Ptch1, Ptch2, Ptchd4, Ptdss1, Ptgdrl1-ps1, Ptger2, Ptger3, Ptgfrn, Pth1r, Pth2r, Ptp4a2, Ptp4a2l1, Ptp4a3, Ptpdc1, Ptpn1, Ptpn13, Ptpn14, Ptpn18, Ptpn20, Ptpn21, Ptpn3, Ptpn4, Ptpn5, Ptprb, Ptprc, Ptprd, Ptprf, Ptprg, Ptprj, Ptprk, Ptprm, Ptprn2, Ptpro, Ptprq, Ptprr, Ptprs, Ptprt, Ptpru, Pttg1ip, Pum1, Pum2, Pus10, Pus7, Pvalb, Pvt1, Pxdc1, Pxdn, Pxk, Pxn, Pxt1, Pxylp1, Pygb, Pygl, Pygo1, Pym1, Pyroxd2, Pzp2, Qki, Qpct, Qrfpr, Qrsl1, Qtrt2, R3hdm1, R3hdm2, Rab11fip1, Rab11fip3, Rab11fip4, Rab15, Rab27a, Rab27b, Rab28, Rab2a, Rab30, Rab31, Rab3b, Rab3c, Rab3gap1, Rab3ip, Rab44, Rab6b, Rab7b, Rab8b, Rabgap1l, Rabgef1, Rac2, Rad18, Rad51b, Rad52, Rad54l2, Raet1d, Rai14, Ralb, Ralgapa1, Ralgapa2, Ralgapb, Ralgds, Ralgps1, Ralgps2, Ralyl, Ramac, Ramp1, Ramp3, Ranbp10, Ranbp17, Ranbp3l, Rangrf-ps4, Rap1gap, Rap1gap2, Rap1gds1, Rapgef1, Rapgef2, Rapgef4, Rapgef5, Raph1, Rarb (PMID 35440735)
- Rasa1, Rasa2, Rasa3, Rasa4, Rasef, Rasgef1a, Rasgef1b, Rasgef1c, Rasgrf1, Rasgrf2, Rasl11a, Rassf5, Rassf6, Rassf8, Rassf9, Raver2, Rb1cc1, Rbbp6, Rbbp8nl, Rbfox1, Rbfox2, Rbfox3, Rbl2, Rbm19, Rbm20, Rbm24, Rbm25, Rbm26, Rbm27, Rbm28, Rbm34, Rbm45, Rbm47, Rbms1, Rbms3, Rbmx, Rbmxl2, Rbp2, Rbpj, Rbpms, Rbx1, Rcan2, Rcan3, Rcc2, Rcl1, Rcn2, Rcor1, Rcsd1, Rdh13, Rdh7, Rec114, Reep1, Reep3, Reg1a, Reg4, Rel, Relch, Reln, Relt, Rem2, Reps2, Rere, Rergl, Resp18, Rest, Ret, Rev1, Rev3l, Rexo2, Rfc3, Rffl, Rflna, Rftn1, Rfx2, Rfx3, Rfx7, RGD1559536, RGD1559545, RGD1559575, RGD1560775, RGD1562465, RGD1564480, RGD1564748, Rgmb, Rgs14, Rgs20, Rgs22, Rgs3, Rgs5, Rgs6, Rgs7, Rgs7bp, Rgs8, Rgs9, Rhag, Rhbdd1, Rhbdd2, Rhbdl2, Rhbdl3, Rheb, Rhobtb1, Rhod, Rhoj, Rhoq, Rhpn2, Ric3, Rimbp2, Rims1, Rims2, Rin3, Rinl, Ripk1, Ripk2, Ripor3, Ripply2, Rit2, Rmdn2, Rmnd5a, Rnase3, Rnaseh2b, Rnd1, Rnf111, Rnf115, Rnf121, Rnf13, Rnf130, Rnf144a, Rnf144b, Rnf145, Rnf150, Rnf152, Rnf157, Rnf169, Rnf17, Rnf180, Rnf182, Rnf19b, Rnf220, Rnf43, Rnf6, Rnf7, Rnls, Robo1, Robo2, Robo3, Ropn1, Ror1, Ror2, Rorb, Ros1 (PMID 35440735)
- Rp1, Rp2, Rpgr, Rpgrip1, Rph3a, Rph3al, Rpia, Rpl10al2, Rpl10-ps13, Rpl17-ps17, Rpl18al1, Rpl19l1, Rpl22l1, Rpl23, Rpl23al3, Rpl23al5, Rpl24l1, Rpl27al1, Rpl27al3, Rpl27al4, Rpl27a-ps14, Rpl27-ps1, Rpl29l5, Rpl29-ps2, Rpl30l1, Rpl30-ps7, Rpl31l9, Rpl35-ps10, RPL36-PS3, Rpl37a-ps5, Rpl38, Rpl5-ps12, Rpl5-ps4, Rpl7l3, Rpl8, Rpl9-ps20, Rpl9-ps26, Rpn1, Rpn2, Rprml, Rps10l1, Rps11-ps13, Rps12l2, Rps15al5, Rps16l1, Rps16-ps6, Rps17-ps12, Rps18l4, Rps19l1, Rps19-ps6, Rps20, Rps23l1, Rps23-ps10, Rps25l2, Rps27a-ps29, Rps27a-ps4, Rps2-ps36, Rps3a, Rps3l1, Rps6ka2, Rps6ka4, Rps6ka5, Rps6kb1, Rps6kc1, Rps6-ps4, Rps7l1, Rps8l1, Rps9l1, Rptor, Rragc, Rragd, Rras2, Rrbp1, Rreb1, Rrm2b, Rrp12, Rsbn1l, Rsf1, Rsph3, Rspo2, Rsrc1, Rsrc1-ps3, Rsu1, RT1-M1-5, RT1-M2, RT1-P2-ps1, Rtf1, Rtkn2, Rtl6, Rtn1, Rtn4, Rtn4r, Rufy1, Rufy4, Runx1, Runx1t1, Runx2, Runx3, Rwdd3, Rxfp1, Rxfp2, Rxra, Rxylt1, Ryk, Ryr1, Ryr2, Ryr3, S100a11l1, S100z, S1pr1, Sacs, Sall3, Samd11, Samd12, Samd4a, Samd7, Samm50, Samsn1, Sanbr, Sap130, Sapcd2, Sarm1, Sash1, Satb1, Satb2, Saxo4, Sbf2, Sbno1, Sbspon, Sc5d, Scaf8, Scamp1, Scap, Scaper, Scarb1, Scart1, Scd, Scd2, Scd4, Scel, Scfd1, Scfd2, Scg3, Scgb1d2, Scgb1d2l1, Scgb1d4, Scgb2b2, Scgb3a2, Schip1, Sclt1 (PMID 35440735)
- Scmh1, Scml4, Scn10a, Scn11a, Scn1a, Scn2a, Scn3a, Scn5a, Scn8a, Scn9a, Scoc, Scp2, Scp2-ps1, Scrt2, Scube1, Scube2, Scyl1, Sdad1, Sdc2, Sdc4, Sdcbp2, Sdccag8, Sdf2l1, Sdhaf2, Sdhaf3, Sdk1, Sdk2, Sdr16c5, Sdr42e1, Sdsl, Sec11a, Sec14l1, Sec14l5, Sec16b, Sec22c, Sec23a, Sec24a, Sec24d, Sec63, Seh1l, Sel1l, Sel1l3, Selenoi, Selenon, Sem1, Sema3a, Sema3c, Sema3d, Sema3e, Sema3f, Sema3g, Sema4a, Sema4b, Sema4f, Sema5a, Sema5b, Sema6a, Sema6d, Senp2, Senp6, Senp7, Serbp1, Sergef, Serinc2, Serinc5, Serpinb13, Serpinb5, Serpinb6el1, Serpinb8, Serpine1, Serpine2, Serpine3, Serpinf1, Serpini1, Sertad2, Sesn1, Sesn3, Sestd1, Set, Setbp1, Setd2, Setd4, Setd7, Setsip, Sez6, Sez6l, Sf3b5, Sfmbt1, Sfmbt2, Sfrp1, Sfswap, Sfxn1, Sgcd, Sgce, Sgcg, Sgcz, Sgk1, Sgms1, Sgpl1, Sgpp2, Sgsm1, Sgsm2, Sgta, Sh2b2, Sh2d4a, Sh2d7, Sh3bgr, Sh3bgrl, Sh3bgrl2, Sh3bp5, Sh3d19, Sh3gl3, Sh3kbp1, Sh3pxd2a, Sh3rf1, Sh3rf3, Sh3tc1, Sh3tc2, Shank2, Shank3, Shb, Shc2, Shc3, Shc4, Shcbp1l, Shisa2, Shisa6, Shisa9, Shisal1, Shoc2, Shq1, Shroom2, Shroom3, Shroom4, Shtn1, Siah3, Sidt1, Siglec1, Siglec15, Siglecf, Siglech, Sik1, Sik2, Sik3, Sil1, Sim2, Sin3a, Sipa1l2, Sipa1l3, Sirpa (PMID 35440735)
- Sirpb3, Sirt5, Skap1, Skap2, Ski, Skic3, Skor2, Skp2, Slain1, Slamf8, Slc10a4, Slc10a7, Slc12a1, Slc12a2, Slc12a5, Slc12a7, Slc12a8, Slc13a1, Slc13a2, Slc13a3, Slc13a5, Slc14a2, Slc15a1, Slc15a2, Slc15a5, Slc16a10, Slc16a12, Slc16a2, Slc16a9, Slc17a3, Slc17a6, Slc17a8, Slc18a1, Slc18b1, Slc1a1, Slc1a2, Slc1a3, Slc1a4, Slc1a6, Slc1a7, Slc20a2, Slc22a1, Slc22a14, Slc22a16, Slc22a2, Slc22a23, Slc22a3, Slc22a8, Slc23a2, Slc23a4, Slc24a2, Slc24a3, Slc24a4, Slc25a12, Slc25a13, Slc25a15, Slc25a17, Slc25a20, Slc25a21, Slc25a24, Slc25a27, Slc25a28, Slc25a3, Slc25a30, Slc25a4, Slc25a54, Slc26a2, Slc26a3, Slc26a5, Slc26a8, Slc27a6, Slc28a1, Slc28a2, Slc28a3, Slc29a3, Slc2a1, Slc2a10, Slc2a12, Slc2a13, Slc2a3, Slc2a7, Slc2a8, Slc2a9, Slc30a4, Slc30a5, Slc30a9, Slc35a3, Slc35b3, Slc35c1, Slc35d3, Slc35f1, Slc35f2, Slc35f3, Slc35f4, Slc35f5, Slc35f6, Slc36a2, Slc37a1, Slc37a2, Slc37a3, Slc38a1, Slc38a10, Slc38a2, Slc38a4, Slc38a5, Slc38a9, Slc39a10, Slc39a11, Slc39a12, Slc39a14, Slc39a8, Slc3a1, Slc41a2, Slc44a2, Slc44a5, Slc45a1, Slc45a4, Slc47a2, Slc49a4, Slc4a1, Slc4a10, Slc4a1ap, Slc4a4, Slc4a5, Slc4a7, Slc4a8, Slc5a1, Slc5a11, Slc5a1l1, Slc5a4, Slc5a4b, Slc5a8, Slc6a11, Slc6a13, Slc6a15, Slc6a17, Slc6a2, Slc6a20b, Slc6a6, Slc6a7, Slc6a9, Slc7a1, Slc7a11, Slc7a14, Slc7a2, Slc7a6, Slc7a7, Slc7a8, Slc8a1, Slc8a2, Slc8a3 (PMID 35440735)
- Slc9a1, Slc9a7, Slc9a9, Slc9b1, Slc9b2, Slc9c2, Slco1a1, Slco1a5, Slco1a6, Slco1a8, Slco1c1, Slco2a1, Slco3a1, Slco5a1, Slco6b1, Slco6d1, Slf1, Slfn14, Slfn3, Slit1, Slit2, Slit3, Slitrk6, Slmap, Sln, Sltm, Slx4ip, Slx9, Smad1, Smad3, Smad5, Smad6, Smad7, Smad9, Smarca2, Smarcal1, Smarcc1, Smarcd3, Smc6, Smchd1, Smco2, Smco4, Smg1, Smg5l1, Smg6, Smim14, Smim17, Smim20, Smim3, Smoc1, Smoc2, Smok, Smok2a, Smok2al1, Smokwl2, Smokwl3, Smox, Smpdl3b, Smr3b, Smtn, Smtnl2, Smurf1, Smurf2, Smyd2, Smyd3, Snap47, Snap91, Snca, Snd1, Snhg11, Snph, Snrnp48, Snrpb2-ps1, Snrpd3, Snrpel1, Sntb2, Sntg1, Sntg2, Snx10, Snx11, Snx12, Snx13, Snx14, Snx18, Snx2, Snx24, Snx25, Snx29, Snx3, Snx30, Snx31, Snx7, Snx9, Sobp, Socs2, Socs5, Sod2, Son, Sorbs1, Sorbs2, Sorcs1, Sorcs2, Sorcs3, Sorl1, Sos1, Sox13, Sox14, Sox30, Sox5, Sox6, Sp100, Spaca1, Spag16, Spag17, Spag6, Spart, Spata13, Spata16, Spata17, Spata18, Spata19, Spata21, Spata3, Spata31, Spata45-ps1, Spata7, Spats1, Spats2l, Specc1, Specc1l, Spef2, Speg, Spen, Spesp1, Spg11, Spg21, Spg7, Spic, Spice1, Spidr, Spin4, Spink13, Spint1, Spint2, Spire2, Spmap2, Spmap2l, Spmip7, Spmip9, Spo11 (PMID 35440735)
- Spock1, Spock2, Spock3, Spon1, Spopfm2l2, Spp2, Sppl2c, Sppl3, Spr, Tacr1, Spred2, Spry1, Spry2, Spry3, Spsb1, Spsb4, Spta1, Sptan1, Sptb, Sptbn4, Sptbn5, Sptlc2, Sptlc3, Sptssa, Sqor, Srbd1, Src, Srcin1, Srd5a1, Srd5a3, Srebf2, Srgap1, Srgap3, Sri, Srl, Srpk2, Srrm1, Srrm2, Srrm3, Srrm4, Srsf12, Srsf3, Srsf4, SRSF8, Srsf9, Ss18, Ssbp2, Ssc4d, Ssh1, Ssh2, Sspo, Sstr5, LOC134484260, Ssx2, St13-ps1, St14, St18, St3gal1, St3gal2, St3gal3, St3gal4, St3gal5, St3gal6, St6gal1, St6galnac2, St6galnac3, St6galnac5, St6galnac6, St7, St8sia1, St8sia2, St8sia5, St8sia6, Stab2, Stac, Stac2, Stag1, Stag3, Stambp, Stambpl1, Stard13, Stat1, Stat3, Stat4, Stc2, Steap1, Steap3, Stim2, Stk10, Stk24, Stk25, Stk3, Stk31, Stk32b, Stk32c, Stk33, Stk36, Stk38, Stk39, Stk4, Stmn2, Stom, Ston2, Stox1, Stox2, Stpg2, Stra8, Strbp, Strn, Strn3, Stt3b, Stum, Stx11, Stx17, Stx18, Stx7, Stx8, Stxbp3, Stxbp4, Stxbp5, Stxbp6, Styk1, Styxl2, Suclg1, Suclg2, Sufu, Sugct, Sulf1, Sulf2, Sult1c2, Sult1c2a, Sult1c2al1, Sult1e1, Sult2b1, Sult4a1, Sult6b1, Sumf1, Sumo2, Sun5, Supt16h, Susd1, Susd4, Susd5, Sv2b, Sv2c, Sval1, Svep1, Svil, Svop, Svopl, Swap70 (PMID 35440735)
- Sybu, Sycp1, Sycp2l, Syde2, Syk, Syn2, Syn3, Sync, Syndig1, Syne1, Syne2, Syne3, Synj2bp, Synpo, Synpo2, Synpr, Syt1, Syt10, Syt12, Syt14, Syt15, Syt3, Syt6, Syt9, Sytl3, Sytl5, Szt2, Taar9, Tab1, Tab3, Tacc1, Tacc2, Tacr2, Tacr3, Taf1a, Taf1b, Taf2, Taf3, Taf4b, Tafa1, Tafa2, Tafa4, Tafa5, Tanc1, Tanc2, Tango6, Tank, Taok3, Tars1, Tars3, Tas2r107, Tas2r118, Tas2r125, Tas2r134, Tas2r7l, Tasp1, Tat, Tbc1d1, Tbc1d12, Tbc1d15, Tbc1d2, Tbc1d20, Tbc1d22a, Tbc1d22b, Tbc1d2b, Tbc1d30, Tbc1d32, Tbc1d4, Tbc1d5, Tbc1d8, Tbc1d8b, Tbc1d9, Tbc1d9b, Tbck, Tbkbp1, Tbl1xr1, Tbpl1, Tbx1, Tbx21, Tbx3, Tbx4, Tbx5, Tbxas1, Tc2n, Tcaf1, Tcea1, Tcerg1, Tcerg1l, Tcf12, Tcf21, Tcf23, Tcf4, Tcf7, Tcf7l1, Tcf7l2, Tcp11l1, Tcp11x2, Tcp1-ps1, Drc5, Tctn1, Tctn2, Tdpoz1-ps4, Tdpoz2l5, Tdrd1, Tdrd3, Tdrd9, Tead4, Tec, Tecpr2, Tecrl2, Tecta, Tectb, Tef, Tek, Tekt1, Tektl1, Ten1, Tenm1, Tenm2, Tenm3, Tenm4, Tep1, Terb2, Terf1, Tert, Tes, Tesc, Tescl, Tet2, Tet3, Tex11, Tex19.1, Tex21, Tex26, Tex56p, Tf, Tfam, Tfap2a, Tfap2b, Tfap2d, Tfap4, Tfcp2l1, Tfdp2, Tfeb, Tfec, Tff2, Tfpi2, Tfr2, Tg, Tgap1l11 (PMID 35440735)
- Tgfa, Tgfb2, Tgfbi, Tgfbr1, Tgfbr2, Tgfbr3, Tgfbrap1, Tgm2, Tgm4, Tgm5, Tgm6, Th, Thada, Thbd, Thbs2, Themis, Thnsl2, Thoc2, Thoc3, Thoc5, Thrap3, Thrb, Thsd4, Thsd7a, Thsd7b, Thumpd2, Tiam1, Tiam2, Tifab, Tigar, Tigit, Timd2, Timd4, Timp2, Tinag, Tinagl1, Tjp1, Tjp2, Tktl2, Tlcd4, Tle3, Tle4, Tlk1, Tll2, Tln2, Tlr8, Tlx1, Tm2d1, Tm7sf3, Tm9sf3, Tm9sf4, Tmbim7, Tmc1, Tmc3, Tmc5, Tmc7, Tmcc1, Tmcc2, Tmcc3, Tmco4, Tmco5a, Tmed10, Tmed9, Tmeff1, Tmeff2, Slc38a12, Tmem108, Tmem117, Tmem121b, Tmem130, Tmem131, Tmem132b, Tmem132c, Tmem132d, Tmem132e, Tmem135, Tmem144, Tmem150c, Tmem156, Tmem158, Tmem161b, Tmem163, Tmem164, Tmem168, Tmem17, Tmem178a, Tmem178b, Tmem18, Tmem181, Tmem182, Tmem183a, Tmem200c, Tmem201, Tmem229a, Tmem232, Tmem233, Tmem236, Tmem242, Tmem247, Tmem258l1, Tmem26, Tmem260, Tmem268, Tmem270, Tmem273, Tmem33, Tmem39a, Tmem44, Tmem45a, Tmem45b, Tmem50a, Tmem50b, Tmem51, Tmem52, Tmem64, Tmem65, Tmem68, Tmem72, Tmlhe, Tmod1, Tmod3, Tmprss11a, Tmprss11b, Tmprss11c, Tmprss11f, Tmprss11g, Tmprss13, Tmprss15, Tmprss2, Tmprss4, Tmprss5, Tmprss7, Tmtc1, Tmtc2, Tmx4, Tnfaip2, Tnfaip3, Tnfaip8, Tnfaip8l1, Tnfaip8l3, Tnfrsf11a, Tnfrsf14, Tnfrsf1b, Tnfrsf26, Tnfrsf8, Tnfrsf9, Tnfsf10, Tnfsf4, Tnfsf8, Tnfsf9 (PMID 35440735)
- Tnik, Tnk2, Tnks, Cnot12, Tnn, Tnni1, Tnni3k, Tnpo1, Tnpo3, Tnr, Tnrc18, Tnrc6a, Tnrc6b, Tnrc6c, Tns1, Tns3, Tns4, Togaram2, Tollip, Tomm20l2, Tomm70, Top1mt, Top2b, Top6bl, Topaz1, Topbp1, Tox, Tox2, Tox3, Tp53bp2, Tp53i3, Tp63, Tpbg, Tpcn2, Tpd52, Tpd52l3, Tpgs2, Tph2, Tpk1, Tpm1, Tpo, Tppp, Tpr, Tprg1, Tpst1, Tpst2, Tpt1l1, Tpt1-ps8, Tpte2, Tra2a, Trabd2b, Traf1, Traf3, Traf3ip2, Traf5, Trak1, Tram1, Tram2, Trank1, Trappc2b, Trappc3l, Trappc9, Trarg1, Trdn, Trerf1, Trhde, Trhr, Trim13, Trim26, Trim29, Trim31, Trim33, Trim35, Trim37, Trim42, Trim44, Trim55, Trim58, Trim63, Trim67, Trim69, Trim71, Trim9, Trio, Triobp, Trip12, Trip4, Trmt2b, Trmt44, Trnaa-ugc, TRNAE-UUC, Trnar-ccg3, Trnat-cgu4, Trnav-uac1, Trpc3, Trpc4, Trpc5, Trpc6, Trpc7, Trpm1, Trpm2, Trpm3, Trpm5, Trpm6, Trpm7, Trpm8, Trpv1, Trpv2, Trrap, Trub1, Tsc2, Tsc22d1, Tsc22d3, Tsg101, Tsga10, Tsga13, Tshr, Tshz2, Tshz3, Tsks, Tslp, Tspan12, Tspan14, Tspan15, Tspan17, Tspan18, Tspan2, Tspan32, Tspan5, Tspan8, Tspan9, Ttbk1, Ttc21a, Ttc21b, Ttc23, Ttc23l, Ttc27, Ttc28, Ttc29, Ttc32, Ttc34, Ttc38, Ttc39b, Ttc39c, Ttc6, Ttc7a, Ttc7b, Ttc9, Ttl, Ttll1 (PMID 35440735)
- Ttll11, Ttll5, Ttll7, Ttll8, Ttn, Ttpa, Tub, Tuba1a-ps2, Tuba1c, Tuba1c-ps1, Tuba8, Tubg1, Tulp3, Tulp4, Tusc3, Tut7, Tvp23a, Twist1, Twist2, Twsg1, Txk, Txn1, Txndc16, Txndc2, Txnrd2, Tyr, Tyro3, Tyw1, Tyw3, U2surp, U2surp-ps1, Uaca, Ubac1, Ubap1, Ubash3a, Ubash3b, Ubc, Ube2cl1, Ube2d1, Ube2e2, Ube2e3, Ube2g1, Ube2h, Ube2i-ps1, Ube2o, Ube2q2, Ube2ql1, Ube2r2, Ube2u, Ube3a, Ube3b, Ube3d, Ube4b, Ubl3, Ubqln1, Ubr1, Ubr2, Ubr3, Ubr5, Ubtd1, Uck2, Ucn3, Ufl1, Ugcg, Ugdh, Uggt1, Uggt2, Ugt2b34, Uhmk1l1, Uhrf2, Ulk2, Ulk4, Umodl1, Unc13a, Unc13c, Unc5b, Unc5c, Unc5cl, Unc5d, Unc79, Unc80, Uncx, Unkl, Upb1, Upf1, Upf2, Upf3a, Upf3b, Upk3a, Upk3bl1, Upp1, Uqcc1, Uqcc1-ps1, Ush1c, Ush2a, Uso1, Usp10, Usp12, Usp15, Usp2, Usp20, Usp24, Usp25, Usp34, Usp36, Usp39, Usp43, Usp44, Usp46, Usp47, Usp53, Usp6nl, Usp7, Usp9x, Usp9y, Ust, Slc22a28, Slc22a30, Utp18, Utp20, Utrn, Uvrag, Vamp7, Vangl1, Vat1l, Vav1, Vav2, Vav3, Vax1, Vbp1, Vcan, Vcl, Vdac2, Vdr, Veph1, Vgll4, Vil1, Vim, Vit, Vldlr, Vnn3, Vom1r101, Vom1r103, Vom1r104, Vom1r2, Vom1r45, Vom1r46, Vom1r57, Vom1r7, Vom1r71 (PMID 35440735)
- Vom1r72, Vom1r73, Vom1r8, Vom1r81, Vom1r82, Vom1r85, Vom1r96, Vom1r-ps103, Vom1r-ps11, Vom1r-ps15, Vom1r-ps18, Vom1r-ps23, Vom1r-ps31, Vom1r-ps54, Vom1r-ps63, Vom1r-ps65, Vom1r-ps77, Vom2r10, Vom2r11, Vom2r26, Vom2r31, Vom2r36, Vom2r43, Vom2r49, Vom2r51, Vom2r52, Vom2r53, Vom2r54, Vom2r55, Vom2r57, Vom2r62, Vom2r64, Vom2r68, Vom2r69, Vom2r77, Vom2r80, Vom2r9, Vom2r-ps118, Vom2r-ps22, Vom2r-ps5, Vom2r-ps51, Vom2r-ps69, Vom2r-ps76, Vps13a, Vps13b, Vps13c, Vps13d, Vps37a, Vps37c, Vps37d, Vps41, Vps45, Vps50, Vps54, Vps8, Vrk2, Vsig10, Vstm4, Vsx2, Vtcn1, Vti1a, Vwa2, Vwa3a, Vwa3b, Vwa5a, Vwa8, Vwc2, Vwc2l, Vwde, Vwf, Wac, Wap, Wasf1, Wasf2, Wasf3, Wasfl, Washc2c, Wasl, Wbp11-ps5, Wbp1l, Wbp2nl, Wdfy2, Wdfy3, Wdfy4, Wdr1, Wdr20, Wdr25, Wdr27, Wdr41, Wdr47, Wdr48, Wdr62, Wdr7, Wdr70, Wdr72, Wdr76, Wdr87, Wdr88, Wdr91, Wdr95, Wfdc15b, Wfdc16, Wfikkn2, Wfs1, Whr1, Wif1, Wipf1, Wipf2, Wiz, Wnk1, Wnk2, Wnt16, Wnt3, Wnt3a, Wnt5a, Wnt5b, Wnt7a, Wnt7b, Wnt8a, Wnt8b, Wrn, Wscd1, Wscd2, Wt1, Wtip, Wwc1, Wwc2, Wwox, Wwtr1, Xdh, Xirp1, Xirp2, Xkr4, Xkr5, Xkr6, Xkrx, Xlr3a, Xpnpep1, Xpo5, Xpo6, Xpo7, Xrcc4, Xxylt1, Xylt1, Yap1, Ybx3, Yeats2, Yes1, Ylpm1, Ypel2 (PMID 35440735)
- Ythdc2, Ythdf3, Ywhaz, Zan, Zap70, Zbtb16, Zbtb20, Zbtb38, Zbtb41, Zbtb44, Zbtb46, Zbtb49, Zbtb7c, Zc2hc1b, Zc3h12a, Zc3h12d, Zc3h15, Zc3h15l1, Zc3h3, Zc3h4, Zc3h7a, Zcchc10, Zcchc17, Zcchc24, Zcchc7, Zcwpw2, Zdhhc11, Zdhhc14, Zdhhc19, Zdhhc2, Zdhhc20, Zdhhc5, Zeb1, Zeb2, Zfand3, Zfand6, Zfat, Zfhx2, Zfhx3, Zfhx4, Zfp1, Zfp13, Zfp14, Zfp148, Zfp157, Zfp184, Zfp217, Zfp236, Zfp27, Zfp277, Zfp280b, Zfp280d, Zfp282, Zfp292, Zfp317, Zfp318, Zfp330, Zfp365, Zfp385b, Zfp385c, Zfp385d, Zfp407, Zfp41, Zfp42, Zfp423, Zfp449, Zfp469, Zfp473, Zfp507, Zfp51, Zfp516, Zfp521, Zfp532, Zfp536, Zfp541, Zfp563, Zfp608, Zfp609, Zfp61, Zfp618, Zfp629, Zfp637, Zfp64, Zfp641, Zfp644, Zfp648, Zfp652, Zfp663, Zfp668, Zfp683, Zfp710, Zfp748, Zfp791, Zfp804b, Zfp827, Zfp9, Zfp90, Zfp93, Zfp958, Zfp964, Zfpm1, Zfpm2, Zfx, Zfyve28, Zfyve9, Zgrf1, Zhx2, Zhx3, Zkscan7, Zmat3, Zmat4, Zmiz1, Zmiz2, Zmynd12, Zmynd15, Zmynd8, Znf354b, Znrf1, Znrf2, Znrf3, Znrf4, Zp3r, Zpbp, Zranb1, Zranb3, Zscan10, Zscan20, Zswim4, Zswim5, Zswim6, Zyg11b, Zyx, Zzef1 (PMID 35440735)

The compound analog results in increased activity of protein:
- Ahr (PMID 28669845)

Interactions in context:
- the compound analog binds to and results in increased activity of AHR protein (PMID 12850102)
- [Diethylnitrosamine co-treated with the compound] results in decreased expression of GJB1 protein (PMID 1973356)
- [Ethylnitrosourea co-treated with the compound] results in decreased expression of GJB1 protein (PMID 1973356)

Compound: Dioxins (MeSH D004147)
